Amaranth Dye
Gallus gallus, Comparative Toxicogenomics Database, MeSH D000548

Amaranth Dye binds to protein:
- LYZ (PMID 28094527)

Amaranth Dye results in decreased polymerization of protein:
- LYZ (PMID 28094527)
